Pathway figure: Construction of sgRNA arrays using a restriction digest-based modular assembly
Paper: CRISPR interference-guided multiplex repression of endogenous competing pathway genes for redirecting metabolic flux in Escherichia coli. Seong Keun Kim, et al. Microb Cell Fact. 2017;16:188. PMC5670510, F3
Automatic matches of the figure's words to Homo sapiens gene names (unchecked): GSN, HLA-DQA2, MDH1, HSD17B12, NEO1, RAB8A, MAP2K1, ME1, PCDHB16

Caption: Construction of sgRNA arrays using a restriction digest-based modular assembly. Plasmids pSECRi-P, -F, -L, and -A encode individual sgRNAs that are flanked by AgeI and XmaI on the 5′ and 3′ end, respectively. These flanking restriction sites in all pSECRi plasmids allow us to connect any two sgRNAs by ligating a plasmid backbone digested with NcoI and AgeI to an insert fragment obtained by digestion with NcoI and XmaI. The resulting plasmid (pSECRi-PF, or -LA) harbors a two-sgRNA array that again is flanked by AgeI and XmaI on the 5′ and 3′ end, respectively. We should mention that AgeI and XmaI have compatible cohesive ends and ligation of both DNA fragments digested with AgeI and XmaI generates a new restriction site that is not cleavable by both restriction enzymes. A two-sgRNA array can be joined to the array by ligating a plasmid backbone digested with NcoI and AgeI to an insert digested with NcoI and XmaI, resulting in a pSECRi-PFLA. All sgRNAs are under the control of J23119 promoter (P1–P4)
